Relations of Homo sapiens orotidine 5'-phosphate(3-) in Recon X, through Pathway Commons
The pairs below are inferred automatically from reactions and complexes. Any citations are for those, not for the pair itself.

orotidine 5'-phosphate(3-) is produced from 5-O-phosphonato-alpha-D-ribofuranosyl diphosphate(5-) [PMID 3279416, 6574608, 6893554, 8631878, 9042911, 18184586]; orotate [PMID 3279416, 6574608, 6893554, 8631878, 9042911, 18184586].
orotidine 5'-phosphate(3-) is used to produce 5-O-phosphonato-alpha-D-ribofuranosyl diphosphate(5-) [PMID 3279416, 6574608, 6893554, 9042911]; orotate [PMID 3279416, 6574608, 6893554, 9042911]; uridine 5'-monophosphate(2-) [PMID 3279416, 6574608, 6893554, 8631878, 9042911, 18184586].
orotidine 5'-phosphate(3-) reacts with Diphosphate [PMID 3279416, 6574608, 6893554, 9042911].